MGC138914 protein (gene MGC138914, UniProt A4IFD5, BMDBP01744)

Organism: Bos taurus
Type: enzyme
General function: Amino acid transport and metabolism

Associated metabolites
trans-Aconitic acid